Organism: Shewanella sp. (strain W3-18-1)

Sub-pathway: N-formimidoyl-L-glutamate from L-histidine
Step 2 of 3: Urocanate hydratase, gene hutU (Sputw3181_3998), UniProt A1RQ57, EC 4.2.1.49
  4-imidazolone-5-propanoate = trans-urocanate + H2O [RHEA:13101]
  Cofactors: NAD(+)
  Location: Cytoplasm
  Function: Catalyzes the conversion of urocanate to 4-imidazolone-5-propionate.
  Evidence for the pathway: by sequence model
Step 3 of 3: Imidazolonepropionase, gene hutI (Sputw3181_4000), UniProt A1RQ59, EC 3.5.2.7
  4-imidazolone-5-propanoate + H2O = N-formimidoyl-L-glutamate [RHEA:23660]
  Cofactors: Zn(2+), Fe(3+)
  Location: Cytoplasm
  Evidence for the pathway: by sequence model

Pathway: L-histidine degradation into L-glutamate (amino-acid degradation) in Shewanella sp. (strain W3-18-1).
